MNXR120351: 3-deoxy-D-manno-octulosonic acid kinase

Reaction: alpha-Kdo8N-(2->6)-lipid IVA + ATP = 4-O-phospho-alpha-Kdo8N-(2->6)-lipid IVA + H(+) + ADP
Mass and charge balanced.
Compounds:
- alpha-Kdo8N-(2->6)-lipid IVA (MNXM148044; metacycM:CPD-18065), C76H139N3O29P2, charge -4, SMILES CCCCCCCCCCC[C@@H](O)CC(=O)N[C@H]1[C@H](OC[C@H]2O[C@H](OP(=O)([O-])[O-])[C@H](NC(=O)C[C@H](O)CCCCCCCCCCC)[C@@H](OC(=O)C[C@H](O)CCCCCCCCCCC)[C@@H]2O)O[C@H](CO[C@]2(C(=O)[O-])C[C@@H](O)[C@@H](O)[C@@H]([C@H](O)C[NH3+])O2)[C@@H](OP(=O)([O-])[O-])[C@@H]1OC(=O)C[C@H](O)CCCCCCCCCCC
- ATP (MNXM3; chebi:30616), C10H12N5O13P3, charge -4, SMILES NC1=NC=NC2=C1N=CN2[C@@H]1O[C@H](COP(=O)([O-])OP(=O)([O-])OP(=O)([O-])[O-])[C@@H](O)[C@H]1O
- 4-O-phospho-alpha-Kdo8N-(2->6)-lipid IVA (MNXM148662; metacycM:CPD-18066), C76H138N3O32P3, charge -6, SMILES CCCCCCCCCCC[C@@H](O)CC(=O)N[C@H]1[C@H](OC[C@H]2O[C@H](OP(=O)([O-])[O-])[C@H](NC(=O)C[C@H](O)CCCCCCCCCCC)[C@@H](OC(=O)C[C@H](O)CCCCCCCCCCC)[C@@H]2O)O[C@H](CO[C@]2(C(=O)[O-])C[C@@H](OP(=O)([O-])[O-])[C@@H](O)[C@@H]([C@H](O)C[NH3+])O2)[C@@H](OP(=O)([O-])[O-])[C@@H]1OC(=O)C[C@H](O)CCCCCCCCCCC
- H(+) (MNXM1; mnx:PROTON), H, charge 1, SMILES [H+]
- ADP (MNXM40333; chebi:456216), C10H12N5O10P2, charge -3, SMILES NC1=NC=NC2=C1N=CN2[C@@H]1O[C@H](COP(=O)([O-])OP(=O)([O-])[O-])[C@@H](O)[C@H]1O
EC numbers: 2.7.1.166 (3-deoxy-D-manno-octulosonic acid kinase)

The same reaction in each source database:
- MetaCyc RXN-16750: alpha-Kdo8N-(2->6)-lipid IVA + ATP => 4-O-phospho-alpha-Kdo8N-(2->6)-lipid IVA + ADP + H+
- ModelSEED rxn47134: ATP + alpha-Kdo8N-(2->6)-lipid IVA = ADP + H+ + 4-O-phospho-alpha-Kdo8N-(2->6)-lipid IVA
